Pathway figure: Polydatin Ameliorates Osteoporosis via Suppression of the Mitogen-Activated Protein Kinase Signaling Pathway
Paper: Polydatin Ameliorates Osteoporosis via Suppression of the Mitogen-Activated Protein Kinase Signaling Pathway. Ze Lin, et al. Front Cell Dev Biol. 2021;9:730362. PMC8511501, F1
Possible Homo sapiens genes, matched automatically to the figure's text: PTPN11, CXCR3, MBP, RPS6KA3, ARNT, FER, MAP2K1, DUSP1, CCR2, G6PD, AHR, MAPK3, CCL2, CXCL10, CXCR2, AIP, PTPRR, RELA, PTPN7, HSP90AA1, PDE5A, EPAS1, PTPN1, CXCR1
Possible Mus musculus genes, matched automatically to the figure's text: Ptpn11, Cxcr3, Mbp, Rps6ka3, Arnt, Fer, Map2k1, Dusp1, Ccr2, Ahr, Mapk3, Ccl2, Cxcl10, Cxcr2, Aip, Ptprr, Rela, Ptpn7, Hsp90aa1, Pde5a, Epas1, Ptpn1, Cxcr1, Hif1a

Caption: Interaction networks of polydatin-targeted genes. (A) Interaction network constructed by Cytoscape. (B) Weighted interaction network.
